1,2-naphthoquinone
Homo sapiens, Comparative Toxicogenomics Database, MeSH C040756

1,2-naphthoquinone results in increased expression of mRNA:
- CXCL8, HMOX1, PTGS2 (PMID 21997482)
- CYP1A1 (PMID 27853106)
- NFE2L2 (PMID 26862668)

1,2-naphthoquinone results in increased phosphorylation of protein:
- MAPK1, MAPK3 (PMID 24067727)
- EGFR (PMID 33814511)

1,2-naphthoquinone results in decreased activity of protein:
- GAPDH (PMID 21827172)
- PTPN1 (PMID 24067727)

1,2-naphthoquinone affects the activity of protein:
- TOP2A, TOP2B (PMID 33760604)

1,2-naphthoquinone results in increased activity of protein:
- TRPA1 (PMID 21591660)
- TRPV3 (PMID 29658714)

1,2-naphthoquinone results in increased stability of protein:
- FOS (PMID 24067727)

1,2-naphthoquinone binds to protein:
- GAPDH (PMID 21827172)

Interactions in context:
- 1,2-naphthoquinone results in increased expression of and affects the localization of AHR protein (PMID 27853106)
- AKR1A1 protein results in increased reduction of 1,2-naphthoquinone (PMID 10510318)
- AKR1B1 protein results in increased reduction of 1,2-naphthoquinone (PMID 10510318)
- AKR7A2 protein results in increased reduction of 1,2-naphthoquinone (PMID 10510318)
- CAT protein inhibits the reaction [1,2-naphthoquinone results in increased expression of CXCL8 mRNA] (PMID 21997482)
- CAT protein inhibits the reaction [1,2-naphthoquinone results in increased expression of PTGS2 mRNA] (PMID 21997482)
- CAT protein promotes the reaction [1,2-naphthoquinone results in increased expression of HMOX1 mRNA] (PMID 21997482)
- [S-Nitrosoglutathione binds to CBR1 protein] promotes the reaction [CBR1 protein results in increased metabolism of 1,2-naphthoquinone] (PMID 23295225)
- 1,2-naphthoquinone binds to and results in decreased activity of CREB1 protein (PMID 21530497)
- 2-methyl-2H-pyrazole-3-carboxylic acid (2-methyl-4-o-tolylazophenyl)amide inhibits the reaction [1,2-naphthoquinone results in increased expression of CYP1A1 mRNA] (PMID 27853106)
- 1,2-naphthoquinone inhibits the reaction [[[DCXR protein co-treated with NAD] results in increased reduction of Diacetyl] which results in increased chemical synthesis of Acetoin] (PMID 28595002)
- DCXR protein results in increased metabolism of 1,2-naphthoquinone (PMID 28595002)
- DHRS7 protein results in increased reduction of 1,2-naphthoquinone (PMID 24246760)
- 1,2-naphthoquinone results in increased phosphorylation of and results in increased activity of EGFR protein (PMID 24067727)
- 1,4-naphthoquinone promotes the reaction [1,2-naphthoquinone results in increased phosphorylation of EGFR protein] (PMID 33814511)
- 4-((3-bromophenyl)amino)-6,7-dimethoxyquinazoline inhibits the reaction [1,4-naphthoquinone promotes the reaction [1,2-naphthoquinone results in increased phosphorylation of EGFR protein]] (PMID 33814511)
- [Buthionine Sulfoximine results in decreased abundance of Glutathione] promotes the reaction [1,2-naphthoquinone binds to GAPDH protein] (PMID 21827172)
- [Buthionine Sulfoximine results in decreased abundance of Glutathione] promotes the reaction [1,2-naphthoquinone results in decreased activity of GAPDH protein] (PMID 21827172)
- [1,2-naphthoquinone co-treated with 1,4-naphthoquinone] results in increased phosphorylation of MAPK1 protein (PMID 33814511)
- 2-(2-amino-3-methoxyphenyl)-4H-1-benzopyran-4-one inhibits the reaction [1,2-naphthoquinone results in increased phosphorylation of MAPK1 protein] (PMID 24067727)
- 4-((3-bromophenyl)amino)-6,7-dimethoxyquinazoline inhibits the reaction [[1,2-naphthoquinone co-treated with 1,4-naphthoquinone] results in increased phosphorylation of MAPK1 protein] (PMID 33814511)
- 4-((3-bromophenyl)amino)-6,7-dimethoxyquinazoline inhibits the reaction [1,2-naphthoquinone results in increased phosphorylation of MAPK1 protein] (PMID 24067727)
- [1,2-naphthoquinone co-treated with 1,4-naphthoquinone] results in increased phosphorylation of MAPK3 protein (PMID 33814511)
- 2-(2-amino-3-methoxyphenyl)-4H-1-benzopyran-4-one inhibits the reaction [1,2-naphthoquinone results in increased phosphorylation of MAPK3 protein] (PMID 24067727)
- 4-((3-bromophenyl)amino)-6,7-dimethoxyquinazoline inhibits the reaction [[1,2-naphthoquinone co-treated with 1,4-naphthoquinone] results in increased phosphorylation of MAPK3 protein] (PMID 33814511)
- 4-((3-bromophenyl)amino)-6,7-dimethoxyquinazoline inhibits the reaction [1,2-naphthoquinone results in increased phosphorylation of MAPK3 protein] (PMID 24067727)
- 1,2-naphthoquinone binds to and results in decreased activity of PRDX6 protein (PMID 22129745)
- 1,2-naphthoquinone promotes the reaction [1,4-naphthoquinone results in increased metabolism of and results in decreased activity of PTPN1 protein] (PMID 33814511)
- 1,2-naphthoquinone binds to and results in decreased activity of TOP2A protein (PMID 22218491, 33760604)
- 1,2-naphthoquinone results in increased metabolism of and results in decreased activity of UCHL1 protein (PMID 24582816)
- Glutathione inhibits the reaction [1,2-naphthoquinone results in increased metabolism of and results in decreased activity of UCHL1 protein] (PMID 24582816)

Effects on cell and tissue processes:
- 1,2-naphthoquinone results in increased apoptotic DNA fragmentation, in Neurons, Cell Line, Tumor (PMID 29108775)
- 1,2-naphthoquinone results in decreased cell growth, in Neurons, Cell Line, Tumor (PMID 29108775)
- 1,2-naphthoquinone affects cellular metabolic process, in Epithelial Cells, Cell Line, Tumor (PMID 33814511)
- 1,2-naphthoquinone results in decreased cellular metabolic process, in Brain, Microvessels, Endothelial Cells (PMID 34391839)
- 1,2-naphthoquinone results in decreased cellular metabolic process, in Brain, Aorta, Endothelial Cells (PMID 34391839)
- 1,2-naphthoquinone results in decreased cellular metabolic process, in Brain, Aorta, Myocytes, Smooth Muscle (PMID 34391839)
- 1,2-naphthoquinone results in decreased cellular metabolic process, in T-Lymphocytes, Cell Line, Tumor (PMID 34391839)
- 1,2-naphthoquinone results in decreased cellular metabolic process, in U937 Cells (PMID 34391839)
- [1,4-naphthoquinone co-treated with 1,2-naphthoquinone] results in decreased cellular metabolic process, in Epithelial Cells, Cell Line, Tumor (PMID 33814511)
- [1,2-naphthoquinone affects the activity of TOP2A protein] which results in increased cellular response to DNA damage stimulus (PMID 33760604)
- [1,2-naphthoquinone affects the activity of TOP2B protein] which results in increased cellular response to DNA damage stimulus (PMID 33760604)
- [1,2-naphthoquinone results in increased DNA topoisomerase binding] which results in increased cellular response to DNA damage stimulus (PMID 33760604)
- [1,2-naphthoquinone results in increased DNA topoisomerase type II (double strand cut, ATP-hydrolyzing) activity] which results in increased cellular response to DNA damage stimulus (PMID 33760604)
- Ascorbic Acid inhibits the reaction [[1,2-naphthoquinone affects the activity of TOP2A protein] which results in increased cellular response to DNA damage stimulus] (PMID 33760604)
- Ascorbic Acid inhibits the reaction [[1,2-naphthoquinone results in increased DNA topoisomerase type II (double strand cut, ATP-hydrolyzing) activity] which results in increased cellular response to DNA damage stimulus] (PMID 33760604)
- Dithiothreitol inhibits the reaction [[1,2-naphthoquinone affects the activity of TOP2A protein] which results in increased cellular response to DNA damage stimulus] (PMID 33760604)
- Dithiothreitol inhibits the reaction [[1,2-naphthoquinone affects the activity of TOP2B protein] which results in increased cellular response to DNA damage stimulus] (PMID 33760604)
- Dithiothreitol inhibits the reaction [[1,2-naphthoquinone results in increased DNA topoisomerase type II (double strand cut, ATP-hydrolyzing) activity] which results in increased cellular response to DNA damage stimulus] (PMID 33760604)
- [1,2-naphthoquinone binds to and results in decreased activity of TOP2A protein] which results in decreased DNA topoisomerase binding (PMID 33760604)
- 1,2-naphthoquinone results in increased DNA topoisomerase binding (PMID 33760604)
- 1,2-naphthoquinone results in increased DNA topoisomerase type II (double strand cut, ATP-hydrolyzing) activity (PMID 33760604)
- 1,2-naphthoquinone results in increased positive regulation of reactive oxygen species biosynthetic process, in Epithelial Cells, Cell Line, Tumor (PMID 25807370)
